Pathway figure: UPR signaling pathway and its regulation by global translation capacity in S
Paper: Impairment in global protein synthesis uncouples UPR gene induction from HAC1 mRNA splicing in Saccharomyces cerevisiae. Ralph Allen Capistrano Geronimo, et al. Front Microbiol. 2025;16(NA). PMC12435717, F8

Caption: Schematic representation of the UPR signaling pathway and its regulation by global translation capacity in S. cerevisiae. (A) Conventional ER stress stimuli activate Ire1 and trigger the splicing of HAC1 mRNA splicing, which straightforwardly yields Hac1 and induces downstream UPR target genes. (B) Ethanol induces ER stress, leading to the activation of Ire1 and the splicing of HAC1 mRNA. However, because ethanol also inhibits global protein synthesis, the spliced HAC1 mRNA is not translated into Hac1, and the UPR gene induction is abolished
